SynGO synapse annotation of Tenm4
Organism: Mus musculus
Type: Gene Ontology causal activity model
Rationale: "We opted to examine the double deletion of two teneurins (Tenm3 and Tenm4) instead of single deletions of only Tenm3 or Tenm4 because of the potential for redundancy among teneurins. In our experiments, four different approaches, global synapse quantifications, SynaptoTag mapping, trans-synaptic pseudotyped rabies virus tracing, and electrophysiological recordings, established that presynaptic but not postsynaptic Tenm3 and Tenm4 are essential for various synapses formed by MEC neurons onto hippocampal targets (Figs. 5-8)." "Thus Tenm3 and Tenm4 function in brain as presynaptic adhesion molecules that are essential for the formation and/or maintenance of at least a subset of excitatory synapses by binding to postsynaptic non-teneurin ligands since postsynaptic teneurins are not required." In absence of a Tenm4 specific antibody, authors performed the STORM super-resolution microscopy only for Tenm3 but not Tenm4. Hence, we flagged the evidence for this annotation as NAS (to indicate some inference from authors/annotators is required) until further imaging data becomes available.. Experimental description: "Mice were infected with AAVs at P0 and analyzed at P13" "25 um thick hippocampal sections were collected as described and labeled with mouse anti-Bassoon (Abcam # 82958;1:250), mouse anti-Homer1 (Synaptic Systems # 160011; 1:250), rabbit anti-Teneurin3 IC29 (1:1,000) primary antibodies and secondary antibodies conjugated to Alexa647 (Thermo Fisher 1:2000) or CF568 (Biotium 1:2,000)."
Gene products: Tenm4

Annotated activities:
1. activity of Tenm4 [author statement without traceable support, immunodetection assay, super-resolution microscopy: PMID 35484136]
   part of: synaptic membrane adhesion (occurs in glutamatergic synapse (part of hippocampal formation)) [PMID 35484136]